A drug

## Properties
- Formula: C21H25NO4
- Exact mass: 355.1784
- Mol weight: 355.43

## Efficacy
- Antitussive

This drug is Glaucine.
KEGG drug D08014
Also called: Tusidil (TN)

## Comment
- Same as: C09446
- Chemical structure group: DG02011

## Cross-references
- CAS: 475-81-0
- PubChem: 96024707
- PDB-CCD: 08V[PDBj]
- LigandBox: D08014
- NIKKAJI: J12.036G
